Reactions of EC class 3.4.24 outside named pathways (BKMS-react)

- mucrolysin (EC 3.4.24.54): L-Ala-L-Leu + H2O = L-Ala + L-Leu
   note: This reaction is needed because automated instantiation of this case fails for the generic version |FRAME: 3.4.13.18-RXN|.; natural substrates
   ids: MetaCyc RXN0-6979; BRENDA BS14594
- mucrolysin (EC 3.4.24.54): Gly-Pro + H2O = Glycine + proline
   note: This reaction is needed because automated instantiation of this case fails for the generic version |FRAME: 3.4.13.18-RXN|.; natural substrates
   ids: MetaCyc RXN0-6988; SABIO-RK 12810; BRENDA BS17158
- mucrolysin (EC 3.4.24.54): Gly-Met + H2O = glycine + L-methionine
   note: This reaction is needed because automated instantiation of this case fails for the generic version |FRAME: 3.4.13.18-RXN|.; natural substrates
   ids: MetaCyc RXN0-6974; BRENDA BS17165
-  (EC 3.4.24); atrolysin A (EC 3.4.24.1); neprilysin (EC 3.4.24.11); envelysin (EC 3.4.24.12); thimet oligopeptidase (EC 3.4.24.15); stromelysin 1 (EC 3.4.24.17); meprin A (EC 3.4.24.18); peptidyl-Lys metalloendopeptidase (EC 3.4.24.20); astacin (EC 3.4.24.21); stromelysin 2 (EC 3.4.24.22); matrilysin (EC 3.4.24.23); gelatinase A (EC 3.4.24.24); vibriolysin (EC 3.4.24.25); thermolysin (EC 3.4.24.27); bacillolysin (EC 3.4.24.28); aureolysin (EC 3.4.24.29); coccolysin (EC 3.4.24.30); mycolysin (EC 3.4.24.31); peptidyl-Asp metalloendopeptidase (EC 3.4.24.33); neutrophil collagenase (EC 3.4.24.34); gelatinase B (EC 3.4.24.35); leishmanolysin (EC 3.4.24.36); saccharolysin (EC 3.4.24.37); gametolysin (EC 3.4.24.38); deuterolysin (EC 3.4.24.39); serralysin (EC 3.4.24.40); atrolysin B (EC 3.4.24.41); atrolysin C (EC 3.4.24.42); atroxase (EC 3.4.24.43); atrolysin E (EC 3.4.24.44); atrolysin F (EC 3.4.24.45); adamalysin (EC 3.4.24.46); horrilysin (EC 3.4.24.47); ruberlysin (EC 3.4.24.48); bothropasin (EC 3.4.24.49); bothrolysin (EC 3.4.24.50); ophiolysin (EC 3.4.24.51); trimerelysin I (EC 3.4.24.52); trimerelysin II (EC 3.4.24.53); mucrolysin (EC 3.4.24.54); pitrilysin (EC 3.4.24.55); leucolysin (EC 3.4.24.6); dactylysin (EC 3.4.24.60); nardilysin (EC 3.4.24.61); magnolysin (EC 3.4.24.62); meprin B (EC 3.4.24.63); macrophage elastase (EC 3.4.24.65); choriolysin L (EC 3.4.24.66); choriolysin H (EC 3.4.24.67); bontoxilysin (EC 3.4.24.69); fibrolase (EC 3.4.24.72); jararhagin (EC 3.4.24.73); fragilysin (EC 3.4.24.74); flavastacin (EC 3.4.24.76); snapalysin (EC 3.4.24.77); gpr endopeptidase (EC 3.4.24.78); ADAM10 endopeptidase (EC 3.4.24.81); anthrax lethal factor endopeptidase (EC 3.4.24.83); S2P endopeptidase (EC 3.4.24.85); ADAM12 endopeptidase (EC 3.4.24.B10); neprilysin-2 (EC 3.4.24.B14); PHEX peptidase (EC 3.4.24.B15); protease lasA (EC 3.4.24.B16); FtsH endopeptidase (EC 3.4.24.B17); m-AAA protease (EC 3.4.24.B18); i-AAA protease (EC 3.4.24.B19); oligoendopeptidase F (EC 3.4.24.B2); FtsH protease (EC 3.4.24.B20); matrix metalloproteinase-11 (EC 3.4.24.B3); matrix metalloproteinase-13 (EC 3.4.24.B4); matrix metalloproteinase-15 (EC 3.4.24.B5): protein + H2O = peptides
   note: natural substrates, generic, protein
   ids: MetaCyc 3.4.21.10-RXN,3.4.21.100-RXN,3.4.21.102-RXN,3.4.21.106-RXN,3.4.21.107-RXN,3.4.21.108-RXN,3.4.21.112-RXN,3.4.21.117-RXN,3.4.21.118-RXN,3.4.21.12-RXN,3.4.21.19-RXN,3.4.21.20-RXN,3.4.21.25-RXN,3.4.21.26-RXN,3.4.21.34-RXN,3.4.21.35-RXN,3.4.21.36-RXN,3.4.21.37-RXN,3.4.21.39-RXN,3.4.21.48-RXN,3.4.21.49-RXN,3.4.21.50-RXN,3.4.21.57-RXN,3.4.21.59-RXN,3.4.21.61-RXN,3.4.21.62-RXN,3.4.21.63-RXN,3.4.21.64-RXN,3.4.21.65-RXN,3.4.21.66-RXN,3.4.21.67-RXN,3.4.21.70-RXN,3.4.21.71-RXN,3.4.21.76-RXN,3.4.21.78-RXN,3.4.21.79-RXN,3.4.21.80-RXN,3.4.21.81-RXN,3.4.21.82-RXN,3.4.21.87-RXN,3.4.21.90-RXN,3.4.21.91-RXN,3.4.21.93-RXN,3.4.21.94-RXN,3.4.21.96-RXN,3.4.21.97-RXN,3.4.21.99-RXN,3.4.22.1-RXN,3.4.22.10-RXN,3.4.22.15-RXN,3.4.22.16-RXN,3.4.22.17-RXN,3.4.22.2-RXN,3.4.22.27-RXN,3.4.22.3-RXN,3.4.22.30-RXN,3.4.22.31-RXN,3.4.22.32-RXN,3.4.22.33-RXN,3.4.22.34-RXN,3.4.22.35-RXN,3.4.22.37-RXN,3.4.22.38-RXN,3.4.22.39-RXN,3.4.22.41-RXN,3.4.22.42-RXN,3.4.22.43-RXN,3.4.22.44-RXN,3.4.22.46-RXN,3.4.22.50-RXN,3.4.22.51-RXN,3.4.22.6-RXN,3.4.22.67-RXN,3.4.22.7-RXN,3.4.22.8-RXN,3.4.23.1-RXN,3.4.23.12-RXN,3.4.23.16-RXN,3.4.23.18-RXN,3.4.23.19-RXN,3.4.23.2-RXN,3.4.23.20-RXN,3.4.23.21-RXN,3.4.23.22-RXN,3.4.23.23-RXN,3.4.23.24-RXN,3.4.23.25-RXN,3.4.23.26-RXN,3.4.23.27-RXN,3.4.23.28-RXN,3.4.23.29-RXN,3.4.23.3-RXN,3.4.23.30-RXN,3.4.23.31-RXN,3.4.23.32-RXN,3.4.23.34-RXN,3.4.23.40-RXN,3.4.23.41-RXN,3.4.23.42-RXN,3.4.23.44-RXN,3.4.23.5-RXN,3.4.24.1-RXN,3.4.24.11-RXN,3.4.24.12-RXN,3.4.24.15-RXN,3.4.24.17-RXN,3.4.24.18-RXN,3.4.24.20-RXN,3.4.24.21-RXN,3.4.24.22-RXN,3.4.24.23-RXN,3.4.24.24-RXN,3.4.24.25-RXN,3.4.24.27-RXN,3.4.24.28-RXN,3.4.24.29-RXN,3.4.24.30-RXN,3.4.24.31-RXN,3.4.24.33-RXN,3.4.24.34-RXN,3.4.24.35-RXN,3.4.24.36-RXN,3.4.24.37-RXN,3.4.24.38-RXN,3.4.24.39-RXN,3.4.24.40-RXN,3.4.24.41-RXN,3.4.24.42-RXN,3.4.24.43-RXN,3.4.24.44-RXN,3.4.24.45-RXN,3.4.24.46-RXN,3.4.24.47-RXN,3.4.24.48-RXN,3.4.24.49-RXN,3.4.24.50-RXN,3.4.24.51-RXN,3.4.24.52-RXN,3.4.24.53-RXN,3.4.24.54-RXN,3.4.24.55-RXN,3.4.24.6-RXN,3.4.24.60-RXN,3.4.24.61-RXN,3.4.24.62-RXN,3.4.24.63-RXN,3.4.24.65-RXN,3.4.24.66-RXN,3.4.24.67-RXN,3.4.24.69-RXN,3.4.24.72-RXN,3.4.24.73-RXN,3.4.24.74-RXN,3.4.24.76-RXN,3.4.24.77-RXN,3.4.24.83-RXN,3.4.25.1-RXN,RXN-11694,RXN-11699,RXN-12014,RXN-12015,RXN-12018,RXN0-3182,RXN0-3221,RXN0-5103,RXN0-5195; BRENDA BS365037
- neurolysin (EC 3.4.24.16); oligopeptidase A (EC 3.4.24.70); FtsH endopeptidase (EC 3.4.24.B17): casein + H2O = peptides
   note: natural substrates, generic, polymer
   ids: MetaCyc 3.4.21.101-RXN,3.4.21.83-RXN,3.4.24.16-RXN,3.4.24.70-RXN; BRENDA BS367602
- beta-Lytic metalloendopeptidase (EC 3.4.24.32); ADAM9 endopeptidase (EC 3.4.24.B9): insulin B chain + H2O = 3 peptides
   note: natural substrates, generic, protein
   ids: MetaCyc RXN-12866; BRENDA BS367745
- russellysin (EC 3.4.24.58): factor X + H2O = activated factor X
   note: This enzyme from the venom of Russell's viper (|FRAME: TAX-8707|) specifically activates several components of the blood clotting system, including coagulation factor X, coagulation factor IX and protein C by cleavage of Arg-X bonds.  The enzyme comprises a heavy (59 kDa) and a heterogeneous light (18-21 kDa) chain. Contains |FRAME: CA+2| and |FRAME: ZN+2|. The heavy chain contains the zinc-binding endopeptidase domain and a disintegrin. In peptidase family M12 (astacin family).; natural substrates
   ids: MetaCyc 3.4.21.21-RXN,3.4.21.22-RXN,3.4.22.26-RXN,3.4.24.58-RXN; SABIO-RK 6645; BRENDA BS373189,BS74158
- Ste24 endopeptidase (EC 3.4.24.84): S-Farnesyl protein + H2O <=> Protein C-terminal S-farnesyl-L-cysteine + Peptide
   note: natural substrates, protein
   ids: 
- IgA-specific metalloendopeptidase (EC 3.4.24.13): H2O + immunoglobulin IgA1 = fragments of immunoglobulin IgA1
   note: natural substrates, protein
   ids: MetaCyc 3.4.24.13-RXN
- procollagen N-endopeptidase (EC 3.4.24.14): H2O + procollagen = procollagen without the N-terminal domain + N-terminal domain of procollagen
   note: natural substrates, protein
   ids: MetaCyc 3.4.24.14-RXN
- procollagen C-endopeptidase (EC 3.4.24.19): procollagen + H2O = procollagen without the C-terminal domain + C-terminal domain of procollagen
   note: natural substrates, protein
   ids: MetaCyc 3.4.24.19-RXN
- pseudolysin (EC 3.4.24.26): pseudolysin substrate + H2O = peptide + H+
   note: natural substrates, generic
   ids: MetaCyc 3.4.24.26-RXN
- microbial collagenase (EC 3.4.24.3); interstitial collagenase (EC 3.4.24.7): H2O + collagen = peptide + H+
   note: natural substrates, generic, protein
   ids: MetaCyc 3.4.24.3-RXN,3.4.24.7-RXN
- beta-Lytic metalloendopeptidase (EC 3.4.24.32): lipid II + H2O = ditrans,octacis-undecaprenyldiphospho-N-acetyl-(N-acetylglucosaminyl)muramate + peptidoglycan pentapeptide
   note: Hydrolyses the link between N-acetylmuramoyl residues and L-amino acid residues in certain cell-wall glycopeptides.; natural substrates, generic
   ids: MetaCyc 3.4.24.32-RXN
- insulysin (EC 3.4.24.56): insulysin substrate + H2O = peptide + H+
   note: natural substrates, generic
   ids: MetaCyc 3.4.24.56-RXN
- O-sialoglycoprotein endopeptidase (EC 3.4.24.57): O-sialoglycoprotein + H2O = peptide + H+
   note: natural substrates, generic, protein
   ids: MetaCyc 3.4.24.57-RXN
- mitochondrial intermediate peptidase (EC 3.4.24.59): MPP-processed mitochondrial protein + H2O = octapeptide + fully-processed mitochondrial protein
   note: natural substrates, generic, protein
   ids: MetaCyc 3.4.24.59-RXN
- mitochondrial processing peptidase (EC 3.4.24.64): mitochondrial preprotein including a mitochondrial targeting sequence + H2O = MPP-processed mitochondrial protein + peptide
   note: natural substrates, generic, protein
   ids: MetaCyc 3.4.24.64-RXN
- tentoxilysin (EC 3.4.24.68): tentoxilysin substrate + H2O = peptide + H+
   note: natural substrates, generic
   ids: MetaCyc 3.4.24.68-RXN
- endothelin-converting enzyme 1 (EC 3.4.24.71): H2O + big endothelin = endothelin 1 + peptide
   note: natural substrates, generic
   ids: MetaCyc 3.4.24.71-RXN
- lysostaphin (EC 3.4.24.75): H2O + peptidoglycan with D,D cross-link (S. aureus) = nascent peptidoglycan (S. aureus) + peptidoglycan internal segment with cleaved pentaglycine bridge
   note: natural substrates
   ids: MetaCyc 3.4.24.75-RXN
- ADAM 17 endopeptidase (EC 3.4.24.86): H2O + TNF-alpha precursor = active TNF-alpha + peptide
   note: natural substrates, generic
   ids: MetaCyc 3.4.24.86-RXN
- russellysin (EC 3.4.24.58): H2O + factor IX = factor IXa
   note: This enzyme from the venom of Russell's viper (|FRAME: TAX-8707|) specifically activates several components of the blood clotting system, including coagulation factor X, coagulation factor IX and protein C by cleavage of Arg-X bonds.  the enzyme comprises a heavy (59 kDa) and a heterogeneous light (18-21 kDa) chain. Contains |FRAME: CA+2| and |FRAME: ZN+2|. The heavy chain contains the zinc-binding endopeptidase domain and a disintegrin. In peptidase family M12 (astacin family).; natural substrates, protein
   ids: MetaCyc RXN-10791
- russellysin (EC 3.4.24.58): H2O + protein C = activated protein C
   note: natural substrates, protein
   ids: MetaCyc RXN-10792
- ADAMTS13 endopeptidase (EC 3.4.24.87): H2O + von willebrand factor = degraded product of von willebrand factor
   note: natural substrates, generic, protein
   ids: MetaCyc RXN-11137
- pappalysin-1 (EC 3.4.24.79): H2O + insulin-like growth factor-binding protein 4 = peptide
   note: natural substrates, generic, protein
   ids: MetaCyc RXN-11688
- pappalysin-1 (EC 3.4.24.79): H2O + insulin-like growth factor-binding protein 5 = peptide
   note: natural substrates, generic, protein
   ids: MetaCyc RXN-11692
- Ste24 endopeptidase (EC 3.4.24.84): farnesylated protein that ends with a CaaX sequence + H2O = [protein] C-terminal S-farnesyl-L-cysteine + tripeptide
   note: natural substrates, generic, protein
   ids: MetaCyc RXN-11698
- membrane-type matrix metalloproteinase-1 (EC 3.4.24.80): H2O + collagenase = procollagenase + peptide
   note: natural substrates, generic, protein
   ids: MetaCyc RXN-11700
- ADAMTS-4 endopeptidase (EC 3.4.24.82): H2O + aggrecan = aggrecan cleavage product
   note: natural substrates, generic
   ids: MetaCyc RXN-11702
- Pro-Pro endopeptidase (EC 3.4.24.89): peptide with an internal L-proline-L-proline bond + H2O = peptide with a C-terminal L-proline + peptide with an N-terminal L-proline
   note: natural substrates, generic, protein
   ids: MetaCyc RXN-16705
-  (EC 3.4.24): protein + H2O + ATP = peptide + ADP + phosphate + H+
   note: natural substrates, generic, protein
   ids: MetaCyc RXN-21299
- anthrax lethal factor endopeptidase (EC 3.4.24.83): Mca-KKVYPYPMEK-Dnp + H2O = Mca-KKVYP + YPMEK-Dnp
   note: natural substrates
   ids: BRENDA BS419459
- anthrax lethal factor endopeptidase (EC 3.4.24.83): Mca-KKWLMYPLEK-Dnp + H2O = Mca-KKWLM + YPLEK-Dnp
   note: natural substrates
   ids: BRENDA BS419460
- anthrax lethal factor endopeptidase (EC 3.4.24.83): Mca-KKPTPIQLN-Dnp + H2O = Mca-KKPTP + IQLN-Dnp
   note: natural substrates
   ids: BRENDA BS419458
- S2P endopeptidase (EC 3.4.24.85): MSIQHFRVALIPFFAAFCLPVFA + H2O = MSIQHFRVALIP + FFAAFCLPVFA
   note: natural substrates
   ids: BRENDA BS419465
- anthrax lethal factor endopeptidase (EC 3.4.24.83): SKARRKKVYPYPXENFPPSTARPT + H2O = SKARRKKVYP + YPXENFPPSTARPT
   note: natural substrates
   ids: BRENDA BS419603
- meprin A (EC 3.4.24.18); meprin B (EC 3.4.24.63): CCK8NH2 + H2O = L-Asp-L-Tyr-L-Met-Gly-L-Trp-L-Met + L-Asp-L-Phe
   note: natural substrates
   ids: BRENDA BS367445
- Pro-Pro endopeptidase (EC 3.4.24.89): Ac-SLRPAPP-CONH2 + H2O = Ac-SLRP + APP-CONH2
   note: natural substrates
   ids: BRENDA BS448419
- Pro-Pro endopeptidase (EC 3.4.24.89): Ac-HLLPPPS-CONH2 + H2O = Ac-HLLP + PPS-CONH2
   note: natural substrates
   ids: BRENDA BS448418
- Pro-Pro endopeptidase (EC 3.4.24.89): Ac-EPNAAVP-CONH2 + H2O = Ac-EPNA + AVP-CONH2
   note: natural substrates
   ids: BRENDA BS448417
- neurolysin (EC 3.4.24.16): MFRRPVLQVLRQFVRH + H2O = MFR + RPVL + QVLR + QFVRH
   note: natural substrates
   ids: BRENDA BS448775
- Ste24 endopeptidase (EC 3.4.24.84): METP-(639aa)-RSYLLGNSSPRTQSPQNC(farnesyl)-OCH3 + H2O = METP-(639aa)-RSY + LLGNSSPRTQSPQNC(farnesyl)-OCH3
   note: natural substrates
   ids: BRENDA BS448772
- neurolysin (EC 3.4.24.16): GlpLYENKPRRPYIL + H2O = GlpLYENKPRRP + YIL
   note: natural substrates
   ids: BRENDA BS448649
- fibrolase (EC 3.4.24.72): fibrinogen + H2O = fibrin + propeptide
   note: natural substrates, generic, protein
   ids: BRENDA BS393988
- ADAMTS13 endopeptidase (EC 3.4.24.87); ADAM12 endopeptidase (EC 3.4.24.B10); ADAMTS1 endopeptidase (EC 3.4.24.B11); ADAMTS5 endopeptidase (EC 3.4.24.B12); i-AAA protease (EC 3.4.24.B19); FtsH protease (EC 3.4.24.B20); matrix metalloproteinase-20 (EC 3.4.24.B6); matrix metalloproteinase-26 (EC 3.4.24.B7); ADAM1 endopeptidase (EC 3.4.24.B8); ADAM9 endopeptidase (EC 3.4.24.B9): proteins + H2O = peptides
   note: natural substrates, generic
   ids: BRENDA BS367540
- ADAMTS13 endopeptidase (EC 3.4.24.87): von Willebrand factor + H2O = 2 peptides
   note: natural substrates, generic
   ids: BRENDA BS367549
- ADAM 17 endopeptidase (EC 3.4.24.86): TNF-alpha + H2O = soluble TNF-alpha
   note: natural substrates
   ids: BRENDA BS370487
- stage IV sporulation protein FB (EC 3.4.24.B23): pro-sigmaK + H2O = sigmaK + peptide
   note: natural substrates, generic
   ids: BRENDA BS390297
- membrane-type matrix metalloproteinase-1 (EC 3.4.24.80): pro-MMP-2 + H2O = MMP-2 + propeptide
   note: natural substrates, generic, protein
   ids: BRENDA BS432908
- membrane-type matrix metalloproteinase-1 (EC 3.4.24.80): pro-MMP-2 + H2O = MMP-2 + MMP-2 propeptide
   note: natural substrates, generic, protein
   ids: BRENDA BS410963
- stage IV sporulation protein FB (EC 3.4.24.B23): pro-sigmaK + H2O = sigmaK + sigmaK propeptide
   note: natural substrates, generic, protein
   ids: BRENDA BS410964
- insulysin (EC 3.4.24.56): insulin-like peptide 3 + H2O = processed insulin-like peptide 3 + WSTEA
   note: natural substrates, generic, protein
   ids: BRENDA BS410870
- procollagen N-endopeptidase (EC 3.4.24.14): pro-collagen + H2O = collagen + collagen N-propeptide
   note: natural substrates, generic, protein
   ids: BRENDA BS432903
- procollagen C-endopeptidase (EC 3.4.24.19): procollagen + H2O = collagen + collagen propeptide
   note: natural substrates, generic, protein
   ids: BRENDA BS448871
- meprin A (EC 3.4.24.18); meprin B (EC 3.4.24.63): procollagen I + H2O = collagen I + propeptide of collagen III
   note: natural substrates, generic
   ids: BRENDA BS432911
- astacin (EC 3.4.24.21); meprin B (EC 3.4.24.63): pro-collagen I + H2O = collagen I + collagen I propeptide
   note: natural substrates, generic
   ids: BRENDA BS448861
- procollagen C-endopeptidase (EC 3.4.24.19): procollagen type I + H2O = collagen type I + collagen type I propeptide
   note: natural substrates, generic, protein
   ids: BRENDA BS448872
- ADAM 17 endopeptidase (EC 3.4.24.86): proTNF-alpha + H2O = soluble TNF-alpha + 9000 Da membrane-bound fragment of TNF-alpha
   note: natural substrates, generic, protein
   ids: BRENDA BS419545
- ADAM10 endopeptidase (EC 3.4.24.81): interleukin-6 receptor + H2O = sIL-6R fragment + C-terminal fragment
   note: natural substrates, generic, protein
   ids: BRENDA BS448707
- neprilysin (EC 3.4.24.11): N-Formyl-Met-Leu-Phe + H2O = N-Formyl-Met + Leu-Phe
   note: natural substrates
   ids: BRENDA BS15158
- ADAM10 endopeptidase (EC 3.4.24.81): cellular prion protein = N1 fragment + C-terminal fragment
   note: natural substrates, generic, protein
   ids: BRENDA BS359035
- Ste24 endopeptidase (EC 3.4.24.84): a-factor-CaaX + H2O = a-factor + aaX
   note: natural substrates
   ids: BRENDA BS367536
- Ste24 endopeptidase (EC 3.4.24.84): a-factor-CaaX + H2O = a-factor-C + aaX
   note: natural substrates
   ids: BRENDA BS366727
- FtsH endopeptidase (EC 3.4.24.B17): phage lambda CII protein + H2O = small peptides
   note: natural substrates
   ids: BRENDA BS370689
- gelatinase B (EC 3.4.24.35): pro-urokinase + H2O = active urokinase + prosequence of urokinase
   note: natural substrates
   ids: BRENDA BS394044
- thimet oligopeptidase (EC 3.4.24.15): pyroGlu-His-Trp-Ser-Tyr-Gly-Leu-Arg-Pro-Gly + H2O = pyroGlu-His-Trp-Ser-Tyr + Gly-Leu-Arg-Pro-Gly
   note: natural substrates
   ids: BRENDA BS410972
- procollagen C-endopeptidase (EC 3.4.24.19): procollagen I + H2O = pCcollagen + oligopeptide
   note: natural substrates, polymer
   ids: BRENDA BS418041
- procollagen N-endopeptidase (EC 3.4.24.14): procollagen I + H2O = pCCollagen I + oligopeptide
   note: natural substrates, polymer
   ids: BRENDA BS37238
- astacin (EC 3.4.24.21); aureolysin (EC 3.4.24.29); beta-Lytic metalloendopeptidase (EC 3.4.24.32); deuterolysin (EC 3.4.24.39); bothropasin (EC 3.4.24.49); trimerelysin II (EC 3.4.24.53); leucolysin (EC 3.4.24.6); jararhagin (EC 3.4.24.73): casein + H2O = hydrolyzed casein
   note: natural substrates, generic
   ids: BRENDA BS15305
- lysostaphin (EC 3.4.24.75): Elastin + H2O = Fragments of elastin
   note: natural substrates
   ids: BRENDA BS17351
- lysostaphin (EC 3.4.24.75): Peptidoglycan + H2O = Fragments of peptidoglycan
   note: natural substrates, generic, protein
   ids: BRENDA BS17350
- Ste24 endopeptidase (EC 3.4.24.84): a-factor + H2O = fragments of a-factor
   note: natural substrates
   ids: BRENDA BS355679
- ADAMTS-4 endopeptidase (EC 3.4.24.82): aggrecan + H2O = fragments of aggrecan
   note: natural substrates
   ids: BRENDA BS355668
- ADAMTS-4 endopeptidase (EC 3.4.24.82): brevican + H2O = fragments of brevican
   note: natural substrates
   ids: BRENDA BS355670
- gpr endopeptidase (EC 3.4.24.78): spore protein A + H2O = fragments of spore protein A
   note: natural substrates
   ids: BRENDA BS355654
- gpr endopeptidase (EC 3.4.24.78): spore protein B + H2O = fragments of spore protein B
   note: natural substrates
   ids: BRENDA BS355655
- gpr endopeptidase (EC 3.4.24.78): small acid-soluble protein alpha + H2O = fragments of small acid-soluble protein alpha
   note: natural substrates
   ids: BRENDA BS355660
- gpr endopeptidase (EC 3.4.24.78): small acid-soluble protein beta + H2O = fragments of small acid-soluble protein beta
   note: natural substrates
   ids: BRENDA BS355661
- gpr endopeptidase (EC 3.4.24.78): small acid-soluble protein gamma + H2O = fragments of small acid-soluble protein gamma
   note: natural substrates
   ids: BRENDA BS355662
- gpr endopeptidase (EC 3.4.24.78): spore protein C + H2O = fragments of spore protein C
   note: natural substrates
   ids: BRENDA BS355656
- S2P endopeptidase (EC 3.4.24.85): SREBP NH2-522 fragment + H2O = NH2-484 fragment + 38 aa fragment
   note: natural substrates
   ids: BRENDA BS359039
- matrix metalloproteinase-20 (EC 3.4.24.B6): amelogenin + H2O = amelogenin fragments
   note: natural substrates
   ids: BRENDA BS361858
- meprin A (EC 3.4.24.18): laminin + H2O = fragments of laminin
   note: natural substrates, protein
   ids: BRENDA BS15656
- ADAMTS13 endopeptidase (EC 3.4.24.87): von Willebrand factor + H2O = 2 peptides of 140 kDa and 176 kDa
   note: natural substrates, generic
   ids: BRENDA BS367550
- ADAMTS13 endopeptidase (EC 3.4.24.87): von Willebrand factor + H2O = 2 peptides of 140 kD and 65 kD
   note: natural substrates, generic
   ids: BRENDA BS367552
- ADAMTS13 endopeptidase (EC 3.4.24.87): von Willebrand factor + H2O = 2 peptides of 176 kD and 140 kD
   note: natural substrates, generic
   ids: BRENDA BS367554
- matrix metalloproteinase-20 (EC 3.4.24.B6): cartilage oligomeric matrix protein + H2O = 60 kDa protein
   note: natural substrates
   ids: BRENDA BS367721
- ADAM9 endopeptidase (EC 3.4.24.B9): heparin-binding EGF-like growth factor + H2O = heparin-binding EGF-like growth factor fragment
   note: natural substrates, protein
   ids: BRENDA BS367741
- matrix metalloproteinase-15 (EC 3.4.24.B5): matrix metalloproteinase progelatinase A + H2O = matrix metalloproteinase gelatinase A
   note: natural substrates
   ids: BRENDA BS370699
- ADAM9 endopeptidase (EC 3.4.24.B9): transmembrane collagen XVII + H2O = soluble collagen ectodomain
   note: natural substrates
   ids: BRENDA BS370701
- meprin B (EC 3.4.24.63): amyloid precursor protein + H2O = amyloid precursor protein N-terminal fragments + amyloid beta protein
   note: natural substrates
   ids: BRENDA BS432665
- PHEX peptidase (EC 3.4.24.B15): dentin sialophosphoprotein + H2O = dentin sialoprotein + dentin phosphoprotein + dentin glycoprotein
   note: natural substrates
   ids: BRENDA BS432760
- IgA-specific metalloendopeptidase (EC 3.4.24.13): immunoglobulin IgA1 + H2O = effector domain of IgA1 + Fab determinants of IgA1
   note: natural substrates
   ids: BRENDA BS383208
- mitochondrial intermediate peptidase (EC 3.4.24.59): cytochrome c oxidase 4 precursor protein + H2O = mature cytochrome c oxidase + propeptide
   note: natural substrates, generic, protein
   ids: BRENDA BS393967
- mitochondrial processing peptidase (EC 3.4.24.64): mitochondrial glycerol-3-phosphate dehydrogenase + H2O = processed mitochondrial glycerol-3-phosphate dehydrogenase + prepeptide
   note: natural substrates, generic
   ids: BRENDA BS394027
- mitochondrial processing peptidase (EC 3.4.24.64): pre-F1FO-ATP synthase + H2O = mature F1FO-ATP synthase + prepeptide
   note: natural substrates, generic
   ids: BRENDA BS394039
- mitochondrial processing peptidase (EC 3.4.24.64): epidermal growth factor receptor preprotein + H2O = mature epidermal growth factor receptor + prepeptide of epidermal growth factor receptor
   note: natural substrates
   ids: BRENDA BS393974
- IgA-specific metalloendopeptidase (EC 3.4.24.13): human immunoglobulin A1 + H2O = immunoglobulin Fabalpha + immunoglobulin Fc
   note: natural substrates, protein
   ids: BRENDA BS431022
- IgA-specific metalloendopeptidase (EC 3.4.24.13): human immunoglobulin A1 + H2O = immunoglobulin Fc + immunoglobulin Fab
   note: natural substrates, protein
   ids: BRENDA BS448682
- matrix metalloproteinase-20 (EC 3.4.24.B6): ameloblastin + H2O = ameloblastin fragments
   note: natural substrates
   ids: BRENDA BS396404
- IgA-specific metalloendopeptidase (EC 3.4.24.13): immunoglobulin A1 + H2O = oligopeptides derived from immunoglobulin A1
   note: natural substrates, generic, protein
   ids: BRENDA BS37237
- insulysin (EC 3.4.24.56): amylin + H2O = amylin peptide fragments
   note: natural substrates, generic, protein
   ids: BRENDA BS410722
- insulysin (EC 3.4.24.56): amyloid beta + H2O = amyloid beta peptide fragments
   note: natural substrates, generic, protein
   ids: BRENDA BS410723
- insulysin (EC 3.4.24.56): amyloid beta40 + H2O = amyloid beta40 peptide fragments
   note: natural substrates, generic, protein
   ids: BRENDA BS410724
- insulysin (EC 3.4.24.56): amyloid beta42 + H2O = amyloid beta42 peptide fragments
   note: natural substrates, generic, protein
   ids: BRENDA BS410725
- matrilysin (EC 3.4.24.23): E-cadherin + H2O = modified E-cadherin + E-cadherin ectodomain
   note: natural substrates, protein
   ids: BRENDA BS410810
- insulysin (EC 3.4.24.56): epidermal growth factor + H2O = epidermal growth factor peptide fragments
   note: natural substrates, generic, protein
   ids: BRENDA BS410811
- matrilysin (EC 3.4.24.23): fibronactin + H2O = fibronectin peptide fragments
   note: natural substrates, generic, protein
   ids: BRENDA BS410821
- insulysin (EC 3.4.24.56): glucagon + H2O = glucagon peptide fragments
   note: natural substrates, generic, protein
   ids: BRENDA BS410847
- insulysin (EC 3.4.24.56): InsL3 + H2O = InsL3 fragments
   note: natural substrates
   ids: BRENDA BS410864
- insulysin (EC 3.4.24.56): insulin + H2O = insulin fragments
   note: natural substrates
   ids: BRENDA BS410865
- insulysin (EC 3.4.24.56): insulin + H2O = insulin peptide fragments
   note: natural substrates, generic, protein
   ids: BRENDA BS410866
- insulysin (EC 3.4.24.56): insulin-like growth factor I + H2O = insulin-like growth factor I peptide fragments
   note: natural substrates, generic, protein
   ids: BRENDA BS410867
- insulysin (EC 3.4.24.56): insulin-like growth factor II + H2O = insulin-like growth factor II peptide fragments
   note: natural substrates, generic, protein
   ids: BRENDA BS410868
- insulysin (EC 3.4.24.56): insulin-like growth factor-II + H2O = insulin-like growth factor-II peptide fragments
   note: natural substrates, generic, protein
   ids: BRENDA BS410869
- membrane-type matrix metalloproteinase-1 (EC 3.4.24.80): pro-MMP-2 + H2O = mature MMP-12 + MMP-2 pro-peptide
   note: natural substrates, generic
   ids: BRENDA BS410962
- mitochondrial processing peptidase (EC 3.4.24.64): COX IV precursor + H2O = processed COX IV + mitochondrial targeting sequence of COX IV
   note: natural substrates
   ids: BRENDA BS410790
- matrilysin (EC 3.4.24.23): pro-alpha-defensin + H2O = alpha-defensin + alpha-defensin propeptide
   note: natural substrates, generic, protein
   ids: BRENDA BS410952
- matrilysin (EC 3.4.24.23): pro-alpha-defensin-1 + H2O = alpha-defensin-1 + alpha-defensin-1 propeptide
   note: natural substrates, generic, protein
   ids: BRENDA BS410953
- matrilysin (EC 3.4.24.23): pro-beta-defensin + H2O = beta-defensin + beta-defensin propeptide
   note: natural substrates, generic, protein
   ids: BRENDA BS410955
- matrilysin (EC 3.4.24.23): pro-HNP-1 + H2O = HNP-1 + HNP-1 propeptide
   note: natural substrates, generic, protein
   ids: BRENDA BS410959
- mitochondrial processing peptidase (EC 3.4.24.64): Nfs1 + H2O = processed Nfs1
   note: natural substrates
   ids: BRENDA BS410922
- insulysin (EC 3.4.24.56): reduced amylin + H2O = reduced amylin peptide fragments
   note: natural substrates, generic, protein
   ids: BRENDA BS410985
- insulysin (EC 3.4.24.56): relaxin + H2O = relaxin fragments
   note: natural substrates, protein
   ids: BRENDA BS410986
- insulysin (EC 3.4.24.56): relaxin-3 + H2O = relaxin-3 fragments
   note: natural substrates, protein
   ids: BRENDA BS410987
- insulysin (EC 3.4.24.56): transforming growth factor-alpha + H2O = transforming growth factor-alpha peptide fragments
   note: natural substrates, generic, protein
   ids: BRENDA BS411036
- matrix metalloproteinase-20 (EC 3.4.24.B6): enamelin + H2O = enamelin fragments
   note: natural substrates
   ids: BRENDA BS413367
- matrix metalloproteinase-26 (EC 3.4.24.B7): pro-MMP-9 + H2O = MMP-9 + MMP-9 propeptide
   note: natural substrates, generic, protein
   ids: BRENDA BS413543
- ADAMTS13 endopeptidase (EC 3.4.24.87): von Willebrand factor + H2O = von Willebrand factor 140-kD fragment + von Willebrand factor 176-kD fragment
   note: natural substrates
   ids: BRENDA BS413657
- ADAMTS13 endopeptidase (EC 3.4.24.87): von Willebrand factor + H2O = von Willebrand factor fragments
   note: natural substrates
   ids: BRENDA BS413658
- aureolysin (EC 3.4.24.29): complement component C3 + H2O = C3a+SN + C3b2SN
   note: natural substrates
   ids: BRENDA BS417925
- matrilysin (EC 3.4.24.23): elastin + H2O = elastin peptides
   note: natural substrates, generic
   ids: BRENDA BS417939
- ADAMTS13 endopeptidase (EC 3.4.24.87): von Willebrand factor 115 + H2O = 10000 Da fragment of von Willebrand factor 115 + 7000 Da fragment of von Willebrand factor 115
   note: natural substrates, generic, protein
   ids: BRENDA BS419628
- matrix metalloproteinase-20 (EC 3.4.24.B6): amelogenin + H2O = fragments of amelogenin
   note: natural substrates, protein
   ids: BRENDA BS419342
- S2P endopeptidase (EC 3.4.24.85): pro-deltaK protein + H2O = deltaK protein + N-terminal fragment of 20 amino acids of pro-deltaK protein
   note: natural substrates, generic, protein
   ids: BRENDA BS419536
- ADAM19 (EC 3.4.24.B27): pro-renin receptor + H2O = fragments of pro-renin receptor
   note: natural substrates, protein
   ids: BRENDA BS419541
- ADAM 17 endopeptidase (EC 3.4.24.86): proTGF-alpha + H2O = soluble TGF-alpha
   note: natural substrates
   ids: BRENDA BS419544
- ADAMTS-4 endopeptidase (EC 3.4.24.82): versican V1 + H2O = fragments of versican V1
   note: natural substrates, generic, protein
   ids: BRENDA BS419627
- IgA-specific metalloendopeptidase (EC 3.4.24.13): immunoglobulin A1 + H2O = immunoglobulin A1 Fabalpha fragments + immunglobulin A1 Fcalpha
   note: natural substrates, generic
   ids: BRENDA BS431028
- stromelysin 1 (EC 3.4.24.17): pro-caspase-9 + H2O = active caspase-9 + caspase-9 propeptide
   note: natural substrates, generic
   ids: BRENDA BS432902
- meprin B (EC 3.4.24.63): amyloid precursor protein + H2O = amyloid beta peptides
   note: natural substrates, generic
   ids: BRENDA BS432664
- meprin A (EC 3.4.24.18); meprin B (EC 3.4.24.63): fibrillar procollagen type I + H2O = fibrillar collagen type I + fibrillar collagen type I propeptide
   note: natural substrates, generic
   ids: BRENDA BS432800
- meprin A (EC 3.4.24.18); meprin B (EC 3.4.24.63): fibrillar procollagen type III + H2O = fibrillar collagen type III + fibrillar collagen type I propeptide
   note: natural substrates, generic
   ids: BRENDA BS432801
- mitochondrial processing peptidase (EC 3.4.24.64): mitochondrial matrix protein precursor + H2O = mitochondrial matrix protein + precursor
   note: natural substrates, generic
   ids: BRENDA BS432846
- ADAMTS-4 endopeptidase (EC 3.4.24.82): amyloid beta 1-40 peptide + H2O = amyloid beta 4-40 fragment + amyloid beta 12-40 fragment
   note: natural substrates, generic
   ids: BRENDA BS448430
- neprilysin (EC 3.4.24.11): amyloid-beta1-40 + H2O = Abeta1-16 + Abeta 1-17 + Abeta1-19
   note: natural substrates
   ids: BRENDA BS448434
- ADAM 17 endopeptidase (EC 3.4.24.86): amyloid precursor protein + H2O = soluble amyloid precursor protein alpha fragment + C83
   note: natural substrates
   ids: BRENDA BS448432
- lysostaphin (EC 3.4.24.75): peptidoglycan + H2O = fragments of peptidogylcan
   note: natural substrates, generic
   ids: BRENDA BS448839
- matrilysin (EC 3.4.24.23): heparin-binding epidermal growth factor precursor + H2O = heparin-binding epidermal growth factor + HB-EGF pro-peptide
   note: natural substrates, generic
   ids: BRENDA BS448669
- procollagen C-endopeptidase (EC 3.4.24.19): pro-apoA-I + H2O = apoA-I + apoA-I propeptide
   note: natural substrates, generic
   ids: BRENDA BS448860
- lysostaphin (EC 3.4.24.75): Staphylococcus aureus cells + H2O = fragments of elastin
   note: natural substrates, generic
   ids: BRENDA BS448972
- ADAM10 endopeptidase (EC 3.4.24.81): beta-amyloid precursor protein = sAPP-alpha fragment + C-terminal fragment
   note: natural substrates, generic, protein
   ids: BRENDA BS359036
- ADAM10 endopeptidase (EC 3.4.24.81): beta-amyloid precursor protein + H2O = sAPP-alpha fragment of beta-amyloid precursor protein + C-terminal fragment of beta-amyloid precursor protein
   note: natural substrates
   ids: BRENDA BS384312
- lysostaphin (EC 3.4.24.75): pentaglycine + H2O = diglycine + triglycine
   note: natural substrates
   ids: BRENDA BS448838
- bontoxilysin (EC 3.4.24.69): Ac-SNKTIDEANQRATKML-NH2 + H2O = Ac-SNKTIDEANQ + RATKML-NH2
   note: natural substrates
   ids: BRENDA BS367525
- neprilysin (EC 3.4.24.11): neuropeptide Y + H2O = truncated neuropeptide Y + C-terminal fragments of neuropeptide Y
   note: natural substrates, generic, protein
   ids: BRENDA BS402791
- mitochondrial processing peptidase (EC 3.4.24.64): presequence-containing protein + H2O = presequence + protein
   note: natural substrates, generic, protein
   ids: BRENDA BS432901
- thimet oligopeptidase (EC 3.4.24.15): ELFADKVPKTAENFR + 2 H2O = ELFADKVPKTA + Glu-Asn + Phe-Arg
   note: natural substrates
   ids: BRENDA BS402620
- thimet oligopeptidase (EC 3.4.24.15): GFGDLKSPAGLQV + H2O = GFGDLK + SPAGLQV
   note: natural substrates
   ids: BRENDA BS402655
- thimet oligopeptidase (EC 3.4.24.15): IHSLPPEGKLG = IHSLPPE + GKLG
   note: natural substrates
   ids: BRENDA BS402702
- thimet oligopeptidase (EC 3.4.24.15): KDIEDVFYKY = KDIEDVF + YKY
   note: natural substrates
   ids: BRENDA BS402716
- thimet oligopeptidase (EC 3.4.24.15): SAMTEEAAVAIKAMAK + H2O = SAMTEEAAVAIK + AMAK
   note: natural substrates
   ids: BRENDA BS402923
- neurolysin (EC 3.4.24.16): MFLTRFVGRRFLAAASARS + H2O = MFLTR + FVG + RRFL + 2 L-Ala + ASA + RS
   note: natural substrates
   ids: BRENDA BS448774